N-(4-hydroxyphenyl)arachidonylamide
Rattus norvegicus, Comparative Toxicogenomics Database, MeSH C107594

N-(4-hydroxyphenyl)arachidonylamide results in increased activity of protein:
- Trpv1 (PMID 10822052)

Interactions in context:
- capsazepine inhibits the reaction [N-(4-hydroxyphenyl)arachidonylamide results in increased activity of TRPV1 protein] (PMID 10822052)
- N-(4-hydroxyphenyl)arachidonylamide binds to and results in increased activity of TRPV1 protein (PMID 18550765)
